Adaptive Immune System

Organism: Homo sapiens
Source: Reactome R-HSA-1280218; GO: adaptive immune response (GO:0002250)

Part of: Immune System
Child pathways:
- Rap1 signalling
- Immunoregulatory interactions between a Lymphoid and a non-Lymphoid cell
- Class I MHC mediated antigen processing & presentation
- Butyrophilin (BTN) family interactions
- TCR signaling
- MHC class II antigen presentation
- Costimulation by the CD28 family
- B Cell Activation

Adaptive immunity refers to antigen-specific immune response efficiently involved in clearing the pathogens. The adaptive immune system is comprised of B and T lymphocytes that express receptors with remarkable diversity tailored to recognize aspects of particular pathogens or antigens. During infection, dendritic cells (DC) which act as sentinels in the peripheral tissues recognize and pick up the pathogen in the form of antigenic determinants and then process these antigens and present them to T cells. These T cells of appropriate specificity respond to the antigen, and either kill the pathogen directly or secrete cytokines that will stimulate B lymphocyte response. B cells provide humoral immunity by secreting antibodies specific for the pathogen or antigen.
PMID: 16551257, 11861602, 21682741

Participating genes (sub-pathways included) (961): 10090, 6591, 7335, 9758, ACTR10, ACTR1A, ACTR1B, ADRM1, AGO1, AGO2, AGO3, AGO4, AHCYL1, AKT1, AKT2, AKT3, ANAPC1, ANAPC10, ANAPC11, ANAPC13, ANAPC2, ANAPC4, ANAPC5, ANAPC7, AP1B1, AP1G1, AP1M1, AP1M2, AP1S1, AP1S2, AP1S3, AP2A1, AP2A2, AP2B1, AP2M1, AP2S1, AREL1, ARF1, ARIH2, ASB1, ASB10, ASB11, ASB12, ASB13, ASB14, ASB15, ASB16, ASB17, ASB18, ASB2, ASB3, ASB4, ASB5, ASB6, ASB7, ASB8, ASB9, ASH2L, ATF3, ATG14, ATG7, B2M, B3GNT3, BCL10, BECN1, BLK, BLMH, BLNK, BRD4, BTBD1, BTBD6, BTK, BTLA, BTN1A1, BTN2A1, BTN2A2, BTN3A1, BTN3A2, BTN3A3, BTNL2, BTNL8, BTNL9, BTRC, C3, CALM1, CALR, CANX, CAPZA1, CAPZA2, CAPZA3, CAPZB, CARD11, CBLB, CBLL2, CCND1, CCNF, CD101, CD14, CD160, CD19, CD1A, CD1B, CD1C, CD1D, CD200, CD200R1, CD207, CD209, CD22, CD226, CD247, CD274, CD28, CD300A, CD300C, CD300E, CD300LB, CD300LD, CD300LF, CD300LG, CD33, CD34, CD36, CD3D, CD3E, CD3G, CD4, CD40, CD40LG, CD74, CD79A, CD79B, CD80, CD81, CD86, CD8A, CD8B, CD96, CD99, CDC16, CDC20, CDC23, CDC26, CDC27, CDC34, CDC42, CDH1, CDK4, CENPE, CHUK, CLEC2B, CLEC2D, CLEC4G, CLTA, CLTC, COLEC12, COPS5, CR2, CREBBP, CRTAM, CSK, CSNK2A1, CSNK2A2, CSNK2B, CTLA4, CTNNB1, CTSA, CTSB, CTSC, CTSD, CTSE, CTSF, CTSH, CTSK, CTSL, CTSO, CTSS, CTSV, CUL1, CUL2, CUL3, CUL5, CUL7, CXADR, CYBA, CYBB, DAD1, DAPP1, DCAF1, DCTN1, DCTN2, DCTN3, DCTN4, DCTN5, DCTN6, DDOST, DERL1, DERL2, DERL3, DET1, DNM1, DNM2, DNM3, DPY30, DTX3L, DYNC1H1, DYNC1I1, DYNC1I2, DYNC1LI1, DYNC1LI2, DYNLL1, DYNLL2, DZIP3, EED, ELOB, ELOC, ENAH, EP300, EPAS1, ERAP1, ERAP2, ERLEC1, ERLIN1, ERLIN2, EVL, EZH2, FBXL12, FBXL13, FBXL14, FBXL15, FBXL16, FBXL18, FBXL19, FBXL20, FBXL21P, FBXL22, FBXL3, FBXL4, FBXL5, FBXL7, FBXL8, FBXO10, FBXO11, FBXO15, FBXO17, FBXO2, FBXO21, FBXO22, FBXO27, FBXO30, FBXO31, FBXO32, FBXO4, FBXO40, FBXO41, FBXO44, FBXO6, FBXO7, FBXO9, FBXW10, FBXW11, FBXW12, FBXW2, FBXW4, FBXW5, FBXW7, FBXW8, FBXW9, FCGR1A, FCGR1BP, FCGR2B, FCGR3A, FGA, FGB, FGG, FKBP1A, FOS, FOSB, FYB1, FYN, FZR1, GAN, GLMN, GLYCAM1, GRAP2, GRB2, GSK3B, H2AB1, H2AC14, H2AC18, H2AC20, H2AC4, H2AC6, H2AC7, H2AJ, H2AX, H2AZ2, H2BC1, H2BC11, H2BC12, H2BC12L, H2BC13, H2BC14, H2BC15, H2BC17, H2BC21, H2BC26, H2BC3, H2BC4, H2BC5, H2BC9, H3-3A, H3C1, H3C15, H4C1, HACE1, HCST, HECTD1, HECTD2, HECTD3, HECW2, HERC1, HERC2, HERC3, HERC4, HERC5, HERC6, HIF1A, HLA-A, HLA-B, HLA-C, HLA-DMA, HLA-DMB, HLA-DOA, HLA-DOB, HLA-DPA1, HLA-DPB1, HLA-DQA1, HLA-DQA2, HLA-DQB1, HLA-DQB2, HLA-DRA, HLA-DRB1, HLA-DRB3, HLA-DRB4, HLA-DRB5, HLA-E, HLA-F, HLA-G, HLA-H, HMGB1, HRAS, HSPA5, HUWE1, ICAM1, ICAM2, ICAM3, ICAM4, ICAM5, ICOS, ICOSLG, IFI30, IFITM1, IGHD, IGHM, IGHV, IGHV1-2, IGHV1-46, IGHV1-69, IGHV2-5, IGHV2-70, IGHV3-11, IGHV3-13, IGHV3-23, IGHV3-30, IGHV3-33, IGHV3-48, IGHV3-53, IGHV3-7, IGHV3-9, IGHV4-34, IGHV4-39, IGHV4-59, IGHV7-81, IGKC, IGKV1-12, IGKV1-16, IGKV1-17, IGKV1-5, IGKV1D-12, IGKV1D-16, IGKV1D-33, IGKV1D-39, IGKV2-29, IGKV2-30, IGKV2D-28, IGKV2D-30, IGKV2D-40, IGKV3-11, IGKV3-15, IGKV3-20, IGKV3D-20, IGKV4-1, IGKV5-2, IGLC1, IGLC2, IGLC3, IGLC6, IGLC7, IGLV, IGLV1-36, IGLV1-40, IGLV1-44, IGLV1-47, IGLV1-51, IGLV10-54, IGLV11-55, IGLV2-11, IGLV2-14, IGLV2-18, IGLV2-23, IGLV2-33, IGLV2-8, IGLV3-1, IGLV3-12, IGLV3-16, IGLV3-19, IGLV3-21, IGLV3-22, IGLV3-25, IGLV3-27, IGLV4-3, IGLV4-60, IGLV4-69, IGLV5-37, IGLV5-45, IGLV6-57, IGLV7-43, IGLV7-46, IGLV8-61, IKBKB, IKBKG, INPP5D, IRF1, ITCH, ITGA4, ITGAL, ITGAV, ITGB1, ITGB2, ITGB5, ITGB7, ITK, ITPR1, ITPR2, ITPR3, JAK1, JAML, JUN, JUND, KBTBD13, KBTBD6, KBTBD7, KBTBD8, KCTD6, KCTD7, KEAP1, KIF11, KIF15, KIF18A, KIF20A, KIF22, KIF23, KIF26A, KIF2A, KIF2B, KIF2C, KIF3A, KIF3B, KIF3C, KIF4A, KIF4B, KIF5A, KIF5B, KIF5C, KIFAP3, KIR2DL1, KIR2DL2, KIR2DL3, KIR2DL4, KIR2DS1, KIR2DS2, KIR3DL1, KIR3DL2, KLC1, KLC2, KLC3, KLC4, KLHL11, KLHL13, KLHL2, KLHL20, KLHL21, KLHL22, KLHL25, KLHL3, KLHL41, KLHL42, KLHL5, KLHL9, KLRB1, KLRC1, KLRD1, KLRF1, KLRG1, KLRK1, KMT2A, KMT2C, KRAS, LAG3, LAIR1, LAIR2, LAT, LCK, LCP2, LEF1, LGMN, LILRA1, LILRA2, LILRA3, LILRA4, LILRA5, LILRA6, LILRB1, LILRB2, LILRB3, LILRB4, LILRB5, LMO7, LNPEP, LNX1, LONRF1, LRR1, LRRC41, LRSAM1, LTN1, LY96, LYN, MADCAM1, MAGT1, MALT1, MAP3K14, MAP3K7, MAP3K8, MAPKAP1, MEX3C, MGRN1, MIB2, MICA, MICB, MIR138-1, MIR140, MIR142, MIR148A, MIR152, MIR200B, MIR200C, MIR340, MIR34A, MIR34B, MIR34C, MIR424, MIR429, MIR93, MIRLET7A1, MKRN1, MLST8, MOV10, MRC1, MRC2, MTOR, MYC, MYCN, MYD88, MYLIP, NCF1, NCF2, NCF4, NCK1, NCR1, NCR2, NCR3, NCR3LG1, NECTIN2, NEDD4, NEDD4L, NEK2, NFATC1, NFATC2, NFATC3, NFE2L2, NFKB1, NFKB2, NFKBIA, NFKBIB, NFKBIE, NPDC1, NPEPPS, NRAS, ORAI1, ORAI2, OS9, OSBPL1A, OSCAR, OST4, OSTC, PAG1, PAK1, PAK2, PAK3, PDCD1, PDCD1LG2, PDIA3, PDPK1, PIANP, PIK3AP1, PIK3C3, PIK3CA, PIK3CB, PIK3CD, PIK3CG, PIK3R1, PIK3R2, PIK3R3, PIK3R4, PIK3R5, PIK3R6, PILRA, PILRB, PJA1, PJA2, PLCG1, PLCG2, PPIA, PPL, PPP2CA, PPP2CB, PPP2R1A, PPP2R1B, PPP2R5A, PPP2R5B, PPP2R5C, PPP2R5D, PPP2R5E, PPP3CA, PPP3CB, PPP3R1, PRKAA1, PRKAA2, PRKAB1, PRKAB2, PRKACA, PRKACB, PRKACG, PRKAG1, PRKAG2, PRKAG3, PRKCB, PRKCQ, PRKG1, PRKN, PRR5, PSMA1, PSMA2, PSMA3, PSMA4, PSMA5, PSMA6, PSMA7, PSMB1, PSMB10, PSMB2, PSMB3, PSMB4, PSMB5, PSMB6, PSMB7, PSMB8, PSMB9, PSMC1, PSMC2, PSMC3, PSMC4, PSMC5, PSMC6, PSMD1, PSMD11, PSMD12, PSMD13, PSMD14, PSMD2, PSMD3, PSMD6, PSMD7, PSMD8, PSME1, PSME2, PTEN, PTPN11, PTPN22, PTPN6, PTPRC, PTPRJ, PVR, RAB7A, RAC1, RACGAP1, RAET1E, RAF1, RAP1A, RAP1B, RAP1GAP, RAP1GAP2, RAPGEF3, RAPGEF4, RASGRP1, RASGRP2, RASGRP3, RBBP4, RBBP5, RBBP6, RBBP7, RBCK1, RBX1, RCHY1, REL, RELA, RICTOR, RILP, RIPK2, RLIM, RNF111, RNF114, RNF115, RNF123, RNF126, RNF130, RNF138, RNF14, RNF144B, RNF182, RNF185, RNF19A, RNF19B, RNF213, RNF217, RNF220, RNF25, RNF34, RNF4, RNF41, RNF5, RNF6, RNF7, RPN1, RPN2, RPS27A, S100A1, S100A8, S100A9, SAR1B, SEC13, SEC22B, SEC23A, SEC24A, SEC24B, SEC24C, SEC24D, SEC31A, SEC61A1, SEC61A2, SEC61B, SEC61G, SEL1L, SELL, SEM1, SH2D1A, SH2D1B, SH3GL2, SH3KBP1, SH3RF1, SIAH1, SIAH2, SIGLEC1, SIGLEC10, SIGLEC11, SIGLEC12, SIGLEC5, SIGLEC6, SIGLEC7, SIGLEC8, SIGLEC9, SIPA1, SKP1, SKP2, SLAMF6, SLAMF7, SMURF1, SMURF2, SNAP23, SOCS1, SOCS3, SOS1, SPOP, SPSB1, SPSB2, SPSB4, SPTBN2, SRC, STAT1, STAT3, STIM1, STT3A, STT3B, STUB1, STX4, SUZ12, SYK, TAB2, TAP1, TAP2, TAPBP, TCF7, TCF7L1, TCF7L2, TEAD1, TEAD2, TEAD3, TEAD4, THEM4, THOP1, TIRAP, TLR1, TLR2, TLR4, TLR6, TMEM258, TNFRSF14, TNRC6A, TNRC6B, TNRC6C, TPP2, TRAC, TRAF6, TRAF7, TRAIP, TRAT1, TRAV19, TRAV29DV5, TRAV8-4, TRBC1, TRBV12-3, TRBV7-9, TREM1, TREM2, TREML1, TREML2, TREML4, TRIB3, TRIM11, TRIM21, TRIM32, TRIM36, TRIM37, TRIM39, TRIM4, TRIM41, TRIM50, TRIM63, TRIM69, TRIM71, TRIM9, TRIP12, TRPC1, TUSC3, TYROBP, UBA1, UBA3, UBA5, UBA52, UBA6, UBA7, UBAC1, UBB, UBC, UBE2A, UBE2B, UBE2C, UBE2D1, UBE2D2, UBE2D3, UBE2D4, UBE2E1, UBE2E2, UBE2E3, UBE2F, UBE2G1, UBE2G2, UBE2H, UBE2J1, UBE2J2, UBE2K, UBE2L3, UBE2L6, UBE2M, UBE2N, UBE2O, UBE2Q1, UBE2Q2, UBE2R2, UBE2S, UBE2U, UBE2V1, UBE2V2, UBE2W, UBE2Z, UBE3A, UBE3B, UBE3C, UBE3D, UBE4A, UBOX5, UBR1, UBR2, UBR4, UFL1, ULBP1, ULBP3, UNKL, VAMP3, VAMP8, VASP, VAV1, VCAM1, VCP, VHL, WAS, WDR5, WSB1, WWP1, WWTR1, XDH, YAP1, YES1, YWHAB, YWHAG, YWHAZ, ZAP70, ZBTB16, ZNRF1, ZNRF2
Human herpesvirus 5 strain AD169 genes: UL83
Influenza A virus (A/Puerto Rico/8/1934(H1N1)) genes: HA
Sendai virus (Z) genes: HN
Neisseria meningitidis MC58 genes: porB
Chlamydia trachomatis D/UW-3/CX genes: mip
Severe acute respiratory syndrome coronavirus 2 genes: 8, M, N